Category: Transducer
Organism: Homo sapiens
Source: UniProt keyword, keyword

Members (897):
- ACKR1, ACKR2, ACKR3, ACKR4, ADCYAP1R1, ADGRA1, ADGRA2, ADGRA3, ADGRB1, ADGRB2, ADGRB3, ADGRD1, ADGRD2, ADGRE1, ADGRE2, ADGRE3, ADGRE4P, ADGRE5, ADGRF1, ADGRF2P, ADGRF3, ADGRF4, ADGRF5, ADGRG1, ADGRG2, ADGRG3, ADGRG4, ADGRG5, ADGRG6, ADGRG7, ADGRL1, ADGRL2, ADGRL3, ADGRL4, ADGRV1, ADORA1, ADORA2A, ADORA2B, ADORA3, ADRA1A, ADRA1B, ADRA1D, ADRA2A, ADRA2B, ADRA2C, ADRB1, ADRB2, ADRB3, AGTR1, AGTR2
- APLNR, AVPR1A, AVPR1B, AVPR2, BDKRB1, BDKRB2, BRS3, C3AR1, C5AR1, C5AR2, CALCR, CALCRL, CASR, CCKAR, CCKBR, CCR1, CCR10, CCR2, CCR3, CCR4, CCR5, CCR6, CCR7, CCR8, CCR9, CCRL2, CELSR1, CELSR2, CELSR3, CHRM1, CHRM2, CHRM3, CHRM4, CHRM5, CMKLR1, CMKLR2, CNR1, CNR2, CRHR1, CRHR2, CSPG4, CX3CR1, CXCR1, CXCR2, CXCR3, CXCR4, CXCR5, CXCR6, CYSLTR1, CYSLTR2
- DRD1, DRD2, DRD3, DRD4, DRD5, EDNRA, EDNRB, F2R, F2RL1, F2RL2, F2RL3, FFAR1, FFAR2, FFAR3, FFAR4, FPR1, FPR2, FPR3, FSHR, FZD1, FZD10, FZD2, FZD3, FZD4, FZD5, FZD6, FZD7, FZD8, FZD9, GABBR1, GABBR2, GALR1, GALR2, GALR3, GCGR, GHRHR, GHSR, GIPR, GLP1R, GLP2R, GNA11, GNA12, GNA13, GNA14, GNA15, GNAI1, GNAI2, GNAI3, GNAL, GNAO1
- GNAQ, GNAS, GNAT1, GNAT2, GNAT3, GNAZ, GNB1, GNB2, GNB3, GNB4, GNB5, GNG10, GNG11, GNG12, GNG13, GNG14, GNG2, GNG3, GNG4, GNG5, GNG5B, GNG7, GNG8, GNGT1, GNGT2, GNRHR, GNRHR2, GPBAR1, GPER1, GPR101, GPR119, GPR12, GPR132, GPR135, GPR139, GPR141, GPR142, GPR143, GPR146, GPR148, GPR149, GPR15, GPR150, GPR151, GPR152, GPR153, GPR156, GPR157, GPR158, GPR160
- GPR161, GPR162, GPR17, GPR171, GPR173, GPR174, GPR176, GPR179, GPR18, GPR182, GPR183, GPR19, GPR20, GPR21, GPR22, GPR25, GPR26, GPR27, GPR3, GPR31, GPR32, GPR32P1, GPR33, GPR34, GPR35, GPR37, GPR37L1, GPR39, GPR4, GPR42, GPR45, GPR50, GPR52, GPR55, GPR6, GPR61, GPR62, GPR63, GPR65, GPR68, GPR75, GPR78, GPR82, GPR83, GPR84, GPR85, GPR87, GPR88, GPRC5A, GPRC5B
- GPRC5C, GPRC5D, GPRC6A, GRM1, GRM2, GRM3, GRM4, GRM5, GRM6, GRM7, GRM8, GRPR, HCAR1, HCAR2, HCAR3, HCRTR1, HCRTR2, HRH1, HRH2, HRH3, HRH4, HTR1A, HTR1B, HTR1D, HTR1E, HTR1F, HTR2A, HTR2B, HTR2C, HTR4, HTR5A, HTR6, HTR7, IRS1, IRS2, IRS4, KISS1R, LGR4, LGR5, LGR6, LHCGR, LPAR1, LPAR2, LPAR3, LPAR4, LPAR5, LPAR6, LTB4R, LTB4R2, MAS1
- MAS1L, MC1R, MC2R, MC3R, MC4R, MC5R, MCHR1, MCHR2, MLNR, MRGPRD, MRGPRE, MRGPRF, MRGPRG, MRGPRX1, MRGPRX2, MRGPRX3, MRGPRX4, MTNR1A, MTNR1B, NMBR, NMUR1, NMUR2, NPBWR1, NPBWR2, NPFFR1, NPFFR2, NPSR1, NPY1R, NPY2R, NPY4R, NPY4R2, NPY5R, NPY6R, NTSR1, NTSR2, OPN1LW, OPN1MW, OPN1MW2, OPN1MW3, OPN1SW, OPN3, OPN4, OPN5, OPRD1, OPRK1, OPRL1, OPRM1, OR10A2, OR10A3, OR10A4
- OR10A5, OR10A6, OR10A7, OR10AC1, OR10AD1, OR10AG1, OR10C1, OR10D3, OR10D4P, OR10G2, OR10G3, OR10G4, OR10G6, OR10G7, OR10G8, OR10G9, OR10H1, OR10H2, OR10H3, OR10H4, OR10H5, OR10J1, OR10J3, OR10J4, OR10J5, OR10J6P, OR10K1, OR10K2, OR10P1, OR10Q1, OR10R2, OR10S1, OR10T2, OR10V1, OR10W1, OR10X1, OR10Z1, OR11A1, OR11G2, OR11H1, OR11H12, OR11H2, OR11H4, OR11H6, OR11H7, OR11L1, OR12D1, OR12D2, OR12D3, OR13A1
- OR13C2, OR13C3, OR13C4, OR13C5, OR13C6P, OR13C7, OR13C8, OR13C9, OR13D1, OR13F1, OR13G1, OR13H1, OR13J1, OR14A16, OR14A2, OR14C36, OR14I1, OR14J1, OR14K1, OR14L1, OR1A1, OR1A2, OR1B1, OR1C1, OR1D2, OR1D4, OR1D5, OR1E1, OR1E2, OR1E3, OR1F1, OR1F12P, OR1F2P, OR1G1, OR1I1, OR1J1, OR1J2, OR1J4, OR1K1, OR1L1, OR1L3, OR1L4, OR1L6, OR1L8, OR1M1, OR1N1, OR1N2, OR1P1, OR1Q1, OR1S1
- OR1S2, OR2A1, OR2A12, OR2A14, OR2A2, OR2A25, OR2A4, OR2A5, OR2A7, OR2AE1, OR2AG1, OR2AG2, OR2AJ1, OR2AK2, OR2AP1, OR2AT4, OR2B11, OR2B2, OR2B3, OR2B6, OR2B8, OR2C1, OR2C3, OR2D2, OR2D3, OR2F1, OR2F2, OR2G2, OR2G3, OR2G6, OR2H1, OR2H2, OR2I1, OR2J1, OR2J2, OR2J3, OR2K2, OR2L13, OR2L2, OR2L3, OR2L5, OR2L8, OR2M2, OR2M3, OR2M4, OR2M5, OR2M7, OR2S2, OR2T1, OR2T10
- OR2T11, OR2T12, OR2T2, OR2T27, OR2T29, OR2T3, OR2T33, OR2T34, OR2T35, OR2T4, OR2T5, OR2T6, OR2T7, OR2T8, OR2V1, OR2V2, OR2W1, OR2W3, OR2W5P, OR2W6P, OR2Y1, OR2Z1, OR3A1, OR3A2, OR3A3, OR3A4P, OR4A15, OR4A16, OR4A47, OR4A4P, OR4A5, OR4A8, OR4B1, OR4C11, OR4C12, OR4C13, OR4C15, OR4C16, OR4C3, OR4C45, OR4C46, OR4C5, OR4C6, OR4D1, OR4D10, OR4D11, OR4D2, OR4D5, OR4D6, OR4D9
- OR4E1, OR4E2, OR4F15, OR4F17, OR4F21, OR4F3, OR4F4, OR4F5, OR4F6, OR4K1, OR4K13, OR4K14, OR4K15, OR4K17, OR4K2, OR4K3, OR4K5, OR4L1, OR4M1, OR4M2, OR4M2B, OR4N2, OR4N4, OR4N4C, OR4N5, OR4P4, OR4Q2, OR4Q3, OR4S1, OR4S2, OR4X1, OR4X2, OR51A2, OR51A4, OR51A7, OR51B2, OR51B4, OR51B5, OR51B6, OR51C1, OR51D1, OR51E1, OR51E2, OR51F1, OR51F2, OR51G1, OR51G2, OR51H1, OR51I1, OR51I2
- OR51J1, OR51L1, OR51M1, OR51Q1, OR51S1, OR51T1, OR51V1, OR52A1, OR52A4P, OR52A5, OR52B2, OR52B4, OR52B6, OR52D1, OR52E1, OR52E2, OR52E4, OR52E5, OR52E6, OR52E8, OR52H1, OR52I1, OR52I2, OR52J3, OR52K1, OR52K2, OR52L1, OR52L2P, OR52M1, OR52N1, OR52N2, OR52N4, OR52N5, OR52P1, OR52R1, OR52W1, OR52Z1P, OR56A1, OR56A3, OR56A4, OR56A5, OR56B1, OR56B2, OR56B4, OR5A1, OR5A2, OR5AC1, OR5AC2, OR5AK2, OR5AK3P
- OR5AL1, OR5AN1, OR5AP2, OR5AR1, OR5AS1, OR5AU1, OR5B12, OR5B17, OR5B2, OR5B21, OR5B3, OR5BS1, OR5C1, OR5D13, OR5D14, OR5D16, OR5D18, OR5F1, OR5G3, OR5H1, OR5H14, OR5H15, OR5H2, OR5H6, OR5H8, OR5I1, OR5J2, OR5K1, OR5K2, OR5K3, OR5K4, OR5L1, OR5L2, OR5M1, OR5M10, OR5M11, OR5M3, OR5M8, OR5M9, OR5P2, OR5P3, OR5T1, OR5T2, OR5T3, OR5V1, OR5W2, OR6A2, OR6B1, OR6B2, OR6B3
- OR6C1, OR6C2, OR6C3, OR6C4, OR6C6, OR6C65, OR6C68, OR6C70, OR6C74, OR6C75, OR6C76, OR6F1, OR6J1, OR6K2, OR6K3, OR6K6, OR6M1, OR6N1, OR6N2, OR6P1, OR6Q1, OR6S1, OR6T1, OR6V1, OR6X1, OR6Y1, OR7A10, OR7A17, OR7A2P, OR7A5, OR7C1, OR7C2, OR7D2, OR7D4, OR7E24, OR7G1, OR7G2, OR7G3, OR8A1, OR8B12, OR8B2, OR8B3, OR8B4, OR8B8, OR8D1, OR8D2, OR8D4, OR8G1, OR8G2P, OR8G3
- OR8G5, OR8H1, OR8H2, OR8H3, OR8I2, OR8J1, OR8J2, OR8J3, OR8K1, OR8K3, OR8K5, OR8S1, OR8U1, OR8U3, OR8U8, OR8U9, OR9A1P, OR9A2, OR9A4, OR9G1, OR9G4, OR9G9, OR9H1, OR9I1, OR9K2, OR9Q1, OR9Q2, OXER1, OXGR1, OXTR, P2RY1, P2RY10, P2RY11, P2RY12, P2RY13, P2RY14, P2RY2, P2RY4, P2RY6, P2RY8, PLCB1, PLCB2, PLCB3, PLCB4, PLCD1, PLCD3, PLCD4, PLCE1, PLCG1, PLCG2
- PLCH1, PLCH2, PLCL1, PLCL2, PLCXD2, PLCXD3, PLCZ1, PRLHR, PROKR1, PROKR2, PTAFR, PTGDR, PTGDR2, PTGER1, PTGER2, PTGER3, PTGER4, PTGFR, PTGIR, PTH1R, PTH2R, QRFPR, RGR, RHO, RRH, RXFP1, RXFP2, RXFP3, RXFP4, S1PR1, S1PR2, S1PR3, S1PR4, S1PR5, SCTR, SMO, SSTR1, SSTR2, SSTR3, SSTR4, SSTR5, SUCNR1, TAAR1, TAAR2, TAAR3P, TAAR5, TAAR6, TAAR8, TAAR9, TACR1
- TACR2, TACR3, TAS1R1, TAS1R2, TAS1R3, TAS2R1, TAS2R10, TAS2R13, TAS2R14, TAS2R16, TAS2R19, TAS2R2, TAS2R20, TAS2R3, TAS2R30, TAS2R31, TAS2R33, TAS2R36, TAS2R38, TAS2R39, TAS2R4, TAS2R40, TAS2R41, TAS2R42, TAS2R43, TAS2R45, TAS2R46, TAS2R5, TAS2R50, TAS2R60, TAS2R7, TAS2R8, TAS2R9, TBXA2R, TFRC, TRHR, TSHR, UTS2R, VIPR1, VIPR2, VN1R1, VN1R17P, VN1R2, VN1R3, VN1R4, VN1R5, XCR1